Curated chemical-gene interactions, Comparative Toxicogenomics Database
Organism: Rattus norvegicus

The compound results in increased expression of mRNA:
- Abcd3, Abcg5, Abhd1, Abo, Acaa1a, Acaa2, Acadm, Acadvl, Acat1, Aco1, Acot1, Acot12, Acot2, Acot7, Acox1, Acp3, Acsl1, Acsl3, Acsm2, Acsm3, Adcy10, Adgrg2, Adh6, Adm, Adra1b, Adss1, Adtrp, Agxt, Akr1d1, Aldh1a1, Aldh6a1, Alpl, Angptl4, Antxr1, Apln, Aqp3, Aqp7, Asb2, Avp, Btd, Cat, Crat, Catsperd, Cbs, Cd36, Cdc25a, Cebpb, Ces2, Cesl1, Cfd, Chchd10, Chgb, Chkb, Chpt1, Chrna2, Cldn1, Clpx, Cmbl, Colq, Cpt1a, Cpt1b, Cpt2, Creb3l3, Crot, Csad, Ctbp2, Cth, Cxcl12, Cyp17a1, Cyp26a1, Cyp2b2, Cyp2j4, Cyp3a23-3a1, Cyp4a1, Cyp4a2, Cyp4a3, Cyp4a8, Cyp4b1, Cyp7a1, Cyp8b1, Ddit4, Decr1, Decr2, Defb1, Dhodh, Dhrs3, Dhrs4, Dipk2a, Dnase1l3, Ech1, Eci1, Eci2, Egln1, Ehhadh, Elovl6, Ephx2, Etfdh, Fabp1, Fabp4, Fahd1, Fam13a, Fam162a, Fbp1, Fbp2, Fbxo9, Fgf21, Fgr, Fibin, Fignl1, Foxi2, Ftcd, Fut1, G0s2, G6pc1, Gale, Gckr, Gk, Glrx, Gnat3, Gpam, Gpc3, Gpd2, Gpt, Gsn, Gys1, Gys2, H1f0, Hacl1, Hadh, Hadha, Hadhb, Hibch, Hmgcs2, Hsd17b2, Hsd17b4, Hsdl2, Hspd1-ps13, Hspd1-ps6, Hspd1-ps7, Id1, Ier5l, Igfbp3, Impa2, Inhbc, Kcnj8, Kcnk2, Klf15, Lactb2, Lipe, Lmod2, Lonp2 (PMID 21515302)
- Lpcat3, Lrat, Lrp1, Ltbp1, Ly6i, Mall, Mat1a, Mcoln3, Mgll, Miox, Mir16-2, Mlycd, Mocs2, Msx2, Mttp, Muc13, N4bp2l1, Napepld, Ndrg1, Nid2, Nova1, Npc1l1, Nr1i3, Ntrk1, Oat, Obp1f, Oplah, Parm1, Patj, Pc, Pck1, Pdgfrb, Pdk4, Pdxk, Pdzk1, Pex11a, Pex16, Pex19, Pfkl, Pgk1, Pgrmc2, Phyh, Plbd1, Plin5, Por, Ppara, Ppcs, Psat1, Pygl, Rab9a, Ramp1, Rcor2, Rec8, Retsat, Rgs4, Rxrg, Scd, Serpinb5, Serpine1, Serpine2, Slc22a5, Slc25a20, Slc25a34, Slc25a42, Slc27a2, Slc30a2, Slc34a2, Slc4a4, Slc6a13, Slco1a4, Smoc1, Snx10, Soat2, Sorbs1, Speg, Srebf1, Sstr5, Stc2, Sult2a2, Tat, Tbx3, Tenm2, Tgfb2, Tgm2, Timm10b, Tinagl1, Tm4sf4, Tmem14c, Tmt1b, Tnfrsf9, Tor3a, Tsku, Txnip, Ucp2, Unc5b, Usp2, Vldlr, Vnn1, Vom2r44, Vom2r65, Zfp354a, Zfp37 (PMID 21515302)

The compound results in decreased expression of mRNA:
- A3galt2, Abcc2, Actn1, Adgre1, Adipoq, Aif1, Alcam, Aldh3b1, Aldob, Alpi, Ampd3, Ankrd1, Aopep, Apaf1, Areg, Arg2, Arid5a, Asic3, Aurkb, Avpr1a, Axin2, Bcl2a1, Bik, Bmal2, Bmp2, C1s, C4bpb, C5ar1, C5ar2, Calcb, Calhm6, Ccl2, Ccl20, Ccl3, Ccl4, Ccl6, Ccl7, Ccn2, Cd44, Cd9, Cdh1, Cenpu, Ch25h, Chl1, Chrna6, Chrng, Cited1, Cited2, Clstn2, Clxn, Cmklr2, Cnn1, Col1a2, Csf1, Csf2rb, Csrp3, Cxcl1, Cxcl10, Cxcl11, Cxcl2, Cyp3a62, Cyp4f5, Dclk1, Dnajb7, Dnajc5g, Dusp6, Egr1, Erich6, F5, Fam149a, Fbxo32, Fmo1, Fosl1, Foxj1, Frmd4b, Frmd6, Fxyd5, Galnt16, Gfra1, Gjb3, Got1l1, Gpr18, Gpr183, Gstp1, Hamp, Hapln2, Hbegf, Hcar2, Hdac7, HSD3B, Hsd3b1, Icam1, Il18rap, Il1b, Il1r1, Il1r2, Il1rl1, Il33, Isl1, Itga2, Jag2, Junb, Kcng1, Kcng3, Kcnj4, Kcns3, Kif12, Klk1c6, Klrb1a, Kmo, Krt20, Lcn2, Leap2, Liph, Loxl1, Lxn, Ly49i4, Lyc2, Lyz2, Mcpt9, Mgp, Mmp10, Mmp3, Mns1, Morn4, Muc2, Nefm, Nell2, Nf2, Nfkb1, Nfkb2, Nod2, Npy, Nr4a1, Nrp2, Oasl2, Oit3, Olr981-ps, Or4b1d, Osbpl5, Ostn, Pbld1, Pde1a, Pea15, Phlda1, Phldb1, Pla1a, Plaat3, Plekho1, Plscr2 (PMID 21515302)
- Pparg, Prm2, Prom1, Prss8, Pxdc1, Qrfpr, Rab19, Rai14, Rasa3, Rassf9, Reg4, Rgs2, Rnase1, Rnase3, Ropn1l, RT1-M3-1, Runx1, Rxfp2, S100a1, S100a6, Scn3a, Scrg1, Selenop, Sema4a, Serinc2, Sfxn3, Sgcg, Sirpa, Slain1, Slc10a2, Slc12a1, Slc17a8, Slc22a22, Slc24a2, Slc2a2, Slc34a3, Slc46a3, Slc6a18, Slco3a1, Slit2, Smad3, Smim3, Smpx, Spp1, Spry2, Spsb2, Sstr3, Steap4, Stmn4, Sulf1, Sytl5, Tagln, Tbc1d21, Tgfb3, Tgm1, Timp1, Tlr6, Tmsb4x, Tnfaip2, Tpo, Trim54, Ugt2b1, Ush1c, Slc22a28, Vcam1, Vipr1, Vom2r-ps45, Xirp1, Ypel4, Zdhhc18, Zfp365 (PMID 21515302)

The compound affects the expression of mRNA:
- Ltb (PMID 21515302)

Compound: muraglitazar (MeSH C500085)
